D-fructuronate degradation

Source: MetaCyc pathway diagram

Processes:
1. H+ + D-fructuronate + NADH <=> NAD+ + D-mannonate
   catalysed by: UxuB (needs or is activated by Mn2+, Mg2+, Zn2+, Ca2+) (inhibited by ATP, p-chloromercuribenzoate, NAD+); UxuB
2. D-mannonate => 2-dehydro-3-deoxy-D-gluconate + H2O
   catalysed by: UxuA; UxuA (needs or is activated by Fe2+, Mn2+, D-tagaturonate, D-glucuronate, D-altronate, D-galacturonate) (inhibited by p-chloromercuribenzoate, o-phenanthroline, mannonic amide, D-gluconate, glucuronamide, D-sorbitol, D-mannitol)
3. 2-dehydro-3-deoxy-D-gluconate + ATP => H+ + KDGP + ADP
   catalysed by: KdgK
4. KDGP => pyruvate + D-glyceraldehyde 3-phosphate
   catalysed by: KdgA; 4-hydroxy-2-oxoglutarate aldolase / 2-dehydro-3-deoxy-phosphogluconate aldolase; Eda (inhibited by D-gluconate 6-phosphate, D-glyceraldehyde 3-phosphate); Eda; DgaF

Identifier: PWY-7242
